Organism: Opitutus terrae (strain DSM 11246 / JCM 15787 / PB90-1)

Member: Phospho-N-acetylmuramoyl-pentapeptide-transferase, gene mraY (Oter_2632), UniProt B1ZU32, EC 2.7.8.13
  UDP-N-acetyl-alpha-D-muramoyl-L-alanyl-gamma-D-glutamyl-meso-2,6-diaminopimeloyl-D-alanyl-D-alanine + di-trans,octa-cis-undecaprenyl phosphate = di-trans,octa-cis-undecaprenyl diphospho-N-acetyl-alpha-D-muramoyl-L-alanyl-D-glutamyl-meso-2,6-diaminopimeloyl-D-alanyl-D-alanine + UMP [RHEA:28386]
  Cofactors: Mg(2+)
  Location: Cell inner membrane; Multi-pass membrane protein
  Evidence for the pathway: by sequence model
Member: UDP-N-acetylglucosamine--N-acetylmuramyl-(pentapeptide) pyrophosphoryl-undecaprenol N-acetylglucosamine transferase, gene murG (Oter_2636), UniProt B1ZU31, EC 2.4.1.227
  di-trans,octa-cis-undecaprenyl diphospho-N-acetyl-alpha-D-muramoyl-L-alanyl-D-glutamyl-meso-2,6-diaminopimeloyl-D-alanyl-D-alanine + UDP-N-acetyl-alpha-D-glucosamine = di-trans,octa-cis-undecaprenyl diphospho-[N-acetyl-alpha-D-glucosaminyl-(1->4)]-N-acetyl-alpha-D-muramoyl-L-alanyl-D-glutamyl-meso-2,6-diaminopimeloyl-D-alanyl-D-alanine + UDP + H(+) [RHEA:31227]
  Location: Cell inner membrane; Peripheral membrane protein; Cytoplasmic side
  Function: Cell wall formation. Catalyzes the transfer of a GlcNAc subunit on undecaprenyl-pyrophosphoryl-MurNAc-pentapeptide (lipid intermediate I) to form undecaprenyl-pyrophosphoryl-MurNAc-(pentapeptide)GlcNAc (lipid intermediate II).
  Evidence for the pathway: by sequence model

Pathway: peptidoglycan biosynthesis (cell wall biogenesis) in Opitutus terrae (strain DSM 11246 / JCM 15787 / PB90-1).
